MNXR132169: quorum-quenching N-acyl-homoserine lactonase

Reaction: N-(3-hydroxybutanoyl)-L-homoserine + H(+) = N-(3-Hydroxybutanoyl)-L-homoserine lactone + H2O
Mass and charge balanced.
EC numbers: 3.1.1.81 (quorum-quenching N-acyl-homoserine lactonase)

The same reaction in each source database:
- SABIO-RK 13608: H2O + N-(3-Hydroxybutanoyl)-L-homoserine lactone = N-(3-Hydroxybutanoyl)-L-homoserine
